Curated chemical-gene interactions, Comparative Toxicogenomics Database
Organism: Rattus norvegicus

Interactions in context:
- the compound inhibits the reaction [Lipopolysaccharides results in increased phosphorylation of and results in increased degradation of NFKBIA protein] (PMID 18550010)
- the compound inhibits the reaction [Lipopolysaccharides results in increased expression of NOS2 mRNA] (PMID 18550010)
- the compound inhibits the reaction [Lipopolysaccharides results in increased expression of TNF mRNA] (PMID 18550010)
- the compound inhibits the reaction [Lipopolysaccharides results in increased expression of TNF protein] (PMID 18550010)

Compound: RV09 compound (MeSH C531164)
